# diacyltrehalose acyltransferase
KEGG ortholog K22796
Symbol: chp2
EC: 2.3.1.-

Functional classification:
- KEGG Orthology (KO) > Not Included in Pathway or Brite > Unclassified: metabolism > Enzymes with EC numbers

Genes in model organisms:
- Mycobacterium tuberculosis H37Rv: Rv1184c

References:
- Touchette MH et al. The rv1184c locus encodes Chp2, an acyltransferase in Mycobacterium tuberculosis polyacyltrehalose lipid biosynthesis. J Bacteriol 197:201-10 (2015) PMID:25331437
